MNXR201476: reaction in the MetaNetX namespace

Reaction: N(6)-hexadecanoyl-L-lysyl-[protein] + NAD(+) + H2O = L-lysyl-[protein] + 2''-O-hexadecanoyl-ADP-D-ribose + nicotinamide
Not balanced or not checked.
Compounds:
- N(6)-hexadecanoyl-L-lysyl-[protein] (MNXM1090843; rheaG:14175)
- NAD(+) (MNXM8; chebi:57540), C21H26N7O14P2, charge -1, SMILES NC(=O)C1=CC=C[N+]([C@@H]2O[C@H](COP(=O)([O-])OP(=O)([O-])OC[C@H]3O[C@@H](N4C=NC5=C4N=CN=C5N)[C@H](O)[C@@H]3O)[C@@H](O)[C@H]2O)=C1
- H2O (WATER; mnx:WATER), H2O, charge 0, SMILES [H]O[H]
- L-lysyl-[protein] (MNXM1091310; rheaG:9752)
- 2''-O-hexadecanoyl-ADP-D-ribose (MNXM1376776; chebi:189673), C31H51N5O15P2, charge -2, SMILES CCCCCCCCCCCCCCCC(=O)O[C@H]1C(O)O[C@H](COP(=O)([O-])OP(=O)([O-])OC[C@H]2O[C@@H](N3C=NC4=C(N)N=CN=C43)[C@H](O)[C@@H]2O)[C@H]1O
- nicotinamide (MNXM216; chebi:17154), C6H6N2O, charge 0, SMILES NC(=O)C1=CC=CN=C1

The same reaction in each source database:
- Rhea 70563: N(6)-hexadecanoyl-L-lysyl-[protein] + NAD(+) + H2O = 2''-O-hexadecanoyl-ADP-D-ribose + nicotinamide + L-lysyl-[protein]
